PUS3
Organism: Homo sapiens

Complexes listed under this subunit:
- PUS3 x2 [PDB; PDB:8okd, PDB:9enb, PDB:9enc, PDB:9f9q, PDB:9enf, PDB:9ene]